Pathway figure: SEVs and MDVs in immunity
Paper: From Mitochondria to Immunity: The Emerging Roles of Mitochondria‐Derived Vesicles and Small Extracellular Vesicles in Cellular Communication and Disease. Rostyslav Horbay, et al. J Extracell Vesicles. 2025 Nov 11;14(11). PMC12603920, F4
Text mining of the figure suggests these Homo sapiens genes: IRF3, IRF7, SOD2, TBK1, CGAS, MAVS, TOLLIP, APC, SNX9, PINK1

Caption: The role of sEVs and MDVs in immunity. Bacteria and viruses can trigger immune responses via MDVs and sEVs (Mashburn and Whiteley 2005). Viral RNA activates RIG‐I, initiating the RIGI‐MDA5‐MAVS complex (Lötvall et al. 2014), which activates TBK1 and leads to Type I IFN production via to IRF3/7 activation (Soubannier et al. 2012). Bacterial and viral DAMPs activate TLRs, leading to ROS accumulation (Sugiura et al. 2014) and MDV release. These MDVs could carry bacteria‐targeting SOD2 (Yamashita et al. 2016), mtDNA (Neuspiel et al. 2008) and MHC‐I molecules (Matheoud et al. 2016). mtDNA‐containing MDVs can regulate gene expression (McLelland et al. 2014), initiate immune responses through cGAS‐STING pathway (Théry et al. 2018), or be degraded via peroxisomes (Théry et al. 2018). The last two events can be inhibited by TOLLIP (Théry et al. 2018). Sensor proteins, such as RIG‐I, is packaged into sEVs in a RAB7‐dependent manner (Welsh et al. 2024) and these sEVs can activate antigen presenting cells and modulate T cell responses (Horbay et al. 2022). T cells can also be activated via MitAP (Meldolesi 2018). Proteins involved in EV biogenesis, such as RAB9 and SNX9, facilitate MDV release and antigen presentation to T cells (Welsh et al. 2024). Notably, SNX9, which is essential for MDV release and MitAP, can be inhibited by Parkin and PINK1. To reduce mitophagy, Parkin can be inactivated via Caspase‐1 cleavage (Larios et al. 2020)
